Organism: Bacillales
Source: RegPrecise 3
Regulator type: Transcription factor
Regulation mode: repressor
Genomes: Bacillus clausii KSM-K16 (6 genes); Oceanobacillus iheyensis HTE831 (6 genes); Bacillus subtilis subsp. subtilis str. 168 (5 genes); Bacillus cereus ATCC 14579 (5 genes); Geobacillus kaustophilus HTA426 (5 genes); Bacillus halodurans C-125 (6 genes); Bacillus licheniformis DSM 13 (5 genes); Bacillus pumilus SAFR-032 (5 genes); Paenibacillus sp. JDR-2 (6 genes); Bacillus amyloliquefaciens FZB42 (5 genes); Anoxybacillus flavithermus WK1 (5 genes)
Most common sites: TTAGCACTCTAAACAAACGAGTGCTAA, TTAGCACTCGTTGCATTTGAGTGCTAA, TTAGCACTCATCGAATCCGAGTGCTAA, TTAGCACTCGTAAGTAGTGAGTGCTAA, TTAGCACTCAATAATCAAGAGTGCTAA, TTAGCACTCATCTATGAAGAGTGCTAA

Regulated gene orthologs, most conserved first:
- hrcA (Heat-inducible transcription repressor HrcA): 11 of 11 genomes (ABC1657, OB1970, BSU25490, BC4314, GK2506, BH1344, BLi02741, BPUM_2282, Pjdr2_2205, RBAM_023790, Aflv_0833)
- grpE (Heat shock protein GrpE): 11 of 11 genomes (ABC1658, OB1969, BSU25480, BC4313, GK2505, BH1345, BLi02740, BPUM_2281, Pjdr2_2206, RBAM_023780, Aflv_0834)
- dnaK (Chaperone protein DnaK): 11 of 11 genomes (ABC1659, OB1968, BSU25470, BC4312, GK2504, BH1346, BLi02739, BPUM_2280, Pjdr2_2207, RBAM_023770, Aflv_0835)
- groES (Co-chaperonin GroES (HSP10 family)): 11 of 11 genomes (ABC0881, OB0655, BSU06020, BC0294, GK0248, BH0561, BLi00623, BPUM_0534, Pjdr2_1050, RBAM_006470, Aflv_0211)
- groEL (Chaperonin GroEL (HSP60 family)): 11 of 11 genomes (ABC0882, OB0656, BSU06030, BC0295, GK0249, BH0562, BLi00624, BPUM_0535, Pjdr2_1051, RBAM_006480, Aflv_0212)
- htpG (Heat shock chaperone protein 90): 4 of 11 genomes (ABC0970, OB3158, BH1007, Pjdr2_5425)

Regulog: HrcA - Bacillales
Biological process: Heat shock response
Effector: Heat shock
Regulator family: HrcA
